Organism: Homo sapiens

Regulation collected from pathway and interaction resources:
ESR1 (Estrogen receptor) regulates transcription of [this gene product] [HTRIdb; PMID 18414489]
Binding partners, no direction known: CCDC85B [HPRD, SPIKE; PMID 16189514]; EHMT2 [HPRD, SPIKE; PMID 16189514]; KRT31 [HuRI, IntAct; PMID 25416956, 32296183]; KRTAP10-8 [HuRI, IntAct; PMID 25416956, 32296183]; KRTAP4-12 [HPRD, SPIKE; PMID 16189514, 16713569]; LURAP1 [HPRD, SPIKE; PMID 16189514, 17145710]; LZTS2 [HuRI, IntAct; PMID 25416956, 32296183]; MDFI [HPRD, SPIKE; PMID 16189514, 16713569]; MID2 [HuRI, IntAct; PMID 25416956, 32296183]; MTUS2 [HuRI, IntAct; PMID 31515488, 32296183]; NOTCH2NLA [HuRI, IntAct; PMID 25416956, 31515488]; SET [HPRD, HuRI, IntAct, SPIKE; PMID 16189514, 21988832, 25416956, 31515488]; TAF1B [HINT, Lit-BM-17; PMID 15561719, 16195249]; TFIP11 [HuRI, IntAct; PMID 25416956, 31515488, 32296183]; [this gene product] [HuRI, IntAct; PMID 25416956, 32296183]; TRAF1 [HuRI, IntAct; PMID 25416956, 32296183]; TRAF2 [HPRD, HuRI, IntAct, SPIKE; PMID 16189514, 25416956, 31515488, 32296183, 16713569]

Intercellular roles and location: intracellular

Target: THAP7
Identifier: Q9BT49
Protein name: THAP domain-containing protein 7